Curated chemical-gene interactions, Comparative Toxicogenomics Database
Organism: Homo sapiens

The compound results in increased cleavage of protein:
- CASP3, CASP8, CASP9 (PMID 28185768)

The compound results in increased expression of protein:
- BAX, BID (PMID 28185768)

The compound results in decreased phosphorylation of protein:
- AKT1 (PMID 28185768)

The compound results in decreased expression of protein:
- BCL2 (PMID 28185768)

Interactions in context:
- MAPK8 protein affects the reaction [the compound results in increased expression of BAX protein] (PMID 28185768)
- MAPK8 protein affects the reaction [the compound results in decreased expression of BCL2 protein] (PMID 28185768)
- MAPK8 protein affects the reaction [the compound results in increased expression of BID protein] (PMID 28185768)
- MAPK8 protein affects the reaction [the compound results in increased cleavage of CASP3 protein] (PMID 28185768)
- MAPK8 protein affects the reaction [the compound results in increased cleavage of CASP8 protein] (PMID 28185768)
- MAPK8 protein affects the reaction [the compound results in increased cleavage of CASP9 protein] (PMID 28185768)

Effects on cell and tissue processes:
- the compound results in increased apoptotic process, in Lung, Cell Line, Tumor (PMID 28185768)
- the compound results in decreased cell population proliferation, in Lung, Cell Line, Tumor (PMID 28185768)
- the compound results in increased release of cytochrome c from mitochondria, in Lung, Cell Line, Tumor (PMID 28185768)

Compound: paederosidic acid (MeSH C000588809)
